Coniferonoyl-Lipid (cpd36880) in ModelSEED biochemistry

formula C18H27OR, charge 0; SMILES *C(=O)CCC/C=C\CC/C=C\C/C=C\C/C=C\CC

Synonyms: a (5Z,9Z,12Z,15Z)-octadecatetraenoyl-containing glycerolipid; a [glycerolipid]-(5Z,9Z,12Z,18Z)-octadecatetra-5,9,12,15-enoate; a [glycerolipid]-coniferonate; a [glycerolipid]-coniferonoic acid; a coniferonoyl-[glycerolipid]

MetaCyc Coniferonoyl-Lipid; ChEBI 88239

Formed in:
- O2 + 2 H+ + Alpha-linolenoyl-groups + 2 FERROCYTOCHROME-B5 <=> 2 H2O + 2 FERRICYTOCHROME-B5 + Coniferonoyl-Lipid (rxn42179, EC 1.14.19.12)
- O2 + 2 H+ + Alpha-linolenoyl-groups + 2 Fe(II)-[cytochrome b5] <=> 2 H2O + Coniferonoyl-Lipid + 2 Fe(III)-[cytochrome b5] (rxn50746)